Causal activity model. Organism: Homo sapiens.

1. ubiquitin ligase complex scaffold activity, enabled by CUL2 [GO_REF:0000024]
   part of: proteasome-mediated ubiquitin-dependent protein catabolic process (part of negative regulation of beige fat cell differentiation) [GO_REF:0000024]
   directly positively regulates (+) step 2 (APPBP2 ubiquitin-like ligase-substrate adaptor activity) [GO_REF:0000024]
2. ubiquitin-like ligase-substrate adaptor activity, enabled by APPBP2 [GO_REF:0000024]
   input: PRDM16 [GO_REF:0000024]
   part of: proteasome-mediated ubiquitin-dependent protein catabolic process (part of negative regulation of beige fat cell differentiation) [GO_REF:0000024]
   directly positively regulates (+) step 3 (RBX1 ubiquitin protein ligase activity) [GO_REF:0000024]
3. ubiquitin protein ligase activity, enabled by RBX1 [GO_REF:0000024]
   input: PRDM16 [GO_REF:0000024]
   part of: proteasome-mediated ubiquitin-dependent protein catabolic process (part of negative regulation of beige fat cell differentiation) [GO_REF:0000024]
   directly negatively regulates (-) step 4 (PRDM16 transcription corepressor activity) [GO_REF:0000024]
4. transcription corepressor activity, enabled by PRDM16 [GO_REF:0000024]
   input: EHMT1 [GO_REF:0000024]
   occurs in: chromatin [GO_REF:0000024]
   part of: protein localization to chromatin (part of beige fat cell differentiation) [GO_REF:0000024]
   directly positively regulates (+) step 6 (EHMT1 histone H3K9me2 methyltransferase activity) [GO_REF:0000024]; step 5 (EHMT1 histone H3K9 trimethyltransferase activity) [GO_REF:0000024]
5. histone H3K9 trimethyltransferase activity, enabled by EHMT1 [GO_REF:0000024]
   occurs in: chromatin [GO_REF:0000024]
   part of: negative regulation of white fat cell differentiation [GO_REF:0000024]
6. histone H3K9me2 methyltransferase activity, enabled by EHMT1 [GO_REF:0000024]
   occurs in: chromatin [GO_REF:0000024]
   part of: negative regulation of white fat cell differentiation [GO_REF:0000024]

Gene products: APPBP2, CUL2, EHMT1, PRDM16, RBX1

Model: CRL2(APPBP2) complex inhibits beige fat cell differentiation by mediating ubiquitination of PRDM16, leading to its degradation by the proteasome (Human).